Fatty acid elongation in Crypthecodinium cohnii
Subsystem of Berzins2022 - Crypthecodinium cohnii medium scale model (BioModels MODEL2112300001), a genome-scale metabolic model of Crypthecodinium cohnii. It holds 15 reactions.

reaction | equation | compartment | EC | gene rule | PMID
Trans-2-enoyl-CoA reductase (NADPH) (C16:0) | NADP+ + Palmitoyl-CoA ⇌ NADPH + H+ + trans-Hexadec-2-enoyl-CoA | cytoplasm | 1.3.1.8, 1.3.1.38 | - | -
(S)-3-Hydroxyhexadecanoyl-CoA hydro-lyase | (S)-3-Hydroxyhexadecanoyl-CoA ⇌ H2O + trans-Hexadec-2-enoyl-CoA | cytoplasm | 4.2.1.17, 4.2.1.74 | - | -
Trans-2-enoyl-CoA reductase (NADPH) (C14:0) | NADP+ + Tetradecanoyl-CoA ⇌ NADPH + H+ + trans-Tetradec-2-enoyl-CoA | cytoplasm | 1.3.1.8, 1.3.1.38 | - | -
(S)-3-Hydroxytetradecanoyl-CoA hydro-lyase | (S)-3-Hydroxytetradecanoyl-CoA ⇌ H2O + trans-Tetradec-2-enoyl-CoA | cytoplasm | 4.2.1.17, 4.2.1.74 | - | -
Lauroyl-CoA:acetyl-CoA C-acyltransferase | Acetyl-CoA + Lauroyl-CoA ⇌ CoA + 3-Oxotetradecanoyl-CoA | cytoplasm | 2.3.1.16 | - | -
(S)-3-Hydroxytetradecanoyl-CoA:NAD+ oxidoreductase | NAD+ + (S)-3-Hydroxytetradecanoyl-CoA ⇌ NADH + 3-Oxotetradecanoyl-CoA | cytoplasm | 1.1.1.35, 1.1.1.211 | - | -
Trans-2-enoyl-CoA reductase (NADPH) (C8:0) | NADP+ + Octanoyl-CoA ⇌ NADPH + H+ + trans-Oct-2-enoyl-CoA | cytoplasm | 1.3.1.8, 1.3.1.38 | - | -
Octanoyl-CoA:acetyl-CoA C-acyltransferase | Acetyl-CoA + Octanoyl-CoA ⇌ CoA + 3-Oxodecanoyl-CoA | cytoplasm | 2.3.1.16 | - | -
(S)-hydroxydecanoyl-CoA:NAD+ oxidoreductase | NAD+ + (S)-Hydroxydecanoyl-CoA ⇌ NADH + H+ + 3-Oxodecanoyl-CoA | cytoplasm | 1.1.1.35, 1.1.1.211 | - | -
myristoyl-CoA:acetylCoA C-myristoyltransferase | Acetyl-CoA + Tetradecanoyl-CoA ⇌ CoA + 3-Oxopalmitoyl-CoA | cytoplasm | 2.3.1.16, 2.3.1.155 | - | -
(S)-3-Hydroxyhexadecanoyl-CoA:NAD+ oxidoreductase | NAD+ + (S)-3-Hydroxyhexadecanoyl-CoA ⇌ NADH + H+ + 3-Oxopalmitoyl-CoA | cytoplasm | 1.1.1.35, 1.1.1.211 | - | -
(S)-3-Hydroxydodecanoyl-CoA hydro-lyase | (S)-3-Hydroxydodecanoyl-CoA ⇌ H2O + 2-trans-Dodecenoyl-CoA | cytoplasm | 4.2.1.17, 4.2.1.74 | - | -
(S)-3-hydroxydodecanoyl-CoA:NAD+ oxidoreductase | NAD+ + (S)-3-Hydroxydodecanoyl-CoA ⇌ NADH + H+ + 3-Oxododecanoyl-CoA | cytoplasm | 1.1.1.35, 1.1.1.211 | - | -
Acetyl CoA C acyltransferase  decanoyl CoA | Acetyl-CoA + Decanoyl-CoA ⇌ CoA + 3-Oxododecanoyl-CoA | cytoplasm | 2.3.1.16 | - | -
(S)-Hydroxydecanoyl-CoA hydro-lyase | (S)-Hydroxydecanoyl-CoA ⇌ H2O + trans-Dec-2-enoyl-CoA | cytoplasm | 4.2.1.17, 4.2.1.74 | - | -